Relations of Homo sapiens OR12D2 in Comparative Toxicogenomics Database, through Pathway Commons
Pathway Commons computed the links between genes from records about chemicals. Many just mean that two genes share a chemical or a treatment in the cited papers.

OR12D2 is affected by CGP 52608 [PMID 28238834]; benzo[a]pyrene [PMID 27901495]; crocidolite asbestos [PMID 17331233]; doxorubicin [PMID 16404146]; rotenone [PMID 29955902]; zoledronic acid [PMID 24714768].
OR12D2 is in a complex with RORA.